Bendroflumethiazide Action Pathway (New) (SMP0123062, PW124407)

Organism: Homo sapiens
Category: Drug Action

Summary:
Bendroflumethiazide is an oral diuretic drug that acts in the kidney, specifically in the distal convoluted tubule of the nephron. It is used to treat conditions such as familial hyperkalemia, hypertension, edema, and urinary tract disorders. In the distal convoluted tubule (DCT), the regulation of ions such as sodium, potassium, calcium, chloride, and magnesium occurs. In epithelial cells of the DCT, the basolateral membrane consists of the Na+/K+ ATPase, which pumps Na+ into the interstitium-blood area and K+ into the epithelial cell; the Na+/Ca2+ exchanger, which pumps Na+ into the cell and Ca2+ into the interstitium-blood; and the chloride transporter which transports chloride into the interstitium-blood. The apical membrane contains a calcium channel that transports calcium from the lumen into the epithelial cell, a potassium channel that transports K+ out of the epithelial cell, and a Na+/Cl- cotransporter which transports Na+ and Cl- into the epithelial cell. Bendroflumethiazide targets this Na+/Cl- cotransporter. Bendroflumethiazide is transported from the blood into the epithelial cells, then is transported into the urine through the multidrug-resistant associated protein-4. In the lumen, it has access to the Na+/Cl- transporter and inhibits it preventing Na+ reabsorption. The inhibition of Na+ reabsorption results in a low cytosolic concentration of Na+ and increases the solute concentration of the lumen. This decreases the lumen-epithelial cell concentration gradient and as a result, less water would be reabsorbed from the urine. This effect is valued in conditions such as hypertension because it allows more water to be excreted in the urine rather than be absorbed in the blood which increases blood volume. Side effects such as thirst, dry mouth, nausea, vomiting, stomach pain, diarrhea, loss of appetite, constipation, joint pain, feeling faint or dizzy, unexpected weight loss, frequent thrush, bladder or skin infections, tiredness, blurred vision can occur from taking bendroflumethiazide. This drug is administered as an oral tablet.

Proteins:
Aquaporin-2 (AQP2, P41181); Transient receptor potential cation channel subfamily V member 5 (TRPV5, Q9NQA5); ATP-binding cassette sub-family C member 8 (ABCC8, Q09428); ATP-sensitive inward rectifier potassium channel 8 (KCNJ8, Q15842); ATP-sensitive inward rectifier potassium channel 11 (KCNJ11, Q14654); ATP-binding cassette sub-family C member 9 (ABCC9, O60706); Sodium/calcium exchanger 3 (SLC8A3, P57103); Chloride channel protein ClC-Ka (CLCNKA, P51800); Sodium/potassium-transporting ATPase subunit alpha-1 (ATP1A1, P05023); Sodium/potassium-transporting ATPase subunit alpha-2 (ATP1A2, P50993); Sodium/potassium-transporting ATPase subunit alpha-3 (ATP1A3, P13637); Sodium/potassium-transporting ATPase subunit alpha-4 (ATP1A4, Q13733); Sodium/potassium-transporting ATPase subunit beta-1 (ATP1B1, P05026); Sodium/potassium-transporting ATPase subunit beta-2 (ATP1B2, P14415); Sodium/potassium-transporting ATPase subunit beta-3 (ATP1B3, P54709); Sodium/potassium-transporting ATPase subunit gamma (FXYD2, P54710); Multidrug resistance-associated protein 4 (ABCC4, O15439); Solute carrier family 22 member 6 (SLC22A6, Q4U2R8); ATPase, (Na+)/K+ transporting, beta 4 polypeptide; Transporter

Genes in the diagram:
SLC12A3

Compounds and other labels in the diagram:
Bendroflumethiazide; Calcium; Chloride ion; Potassium; Sodium; Water

References:
PMID 9048343, PMID 15509592, PMID 16120822, PMID 18768590, PMID 10945469, PMID 11549322, PMID 21671119, PMID 16554811, PMID 7716548, PMID 8595887, PMID 9573340